PPARA activates gene expression

Organism: Homo sapiens
Source: Reactome R-HSA-1989781; GO: regulation of metabolic process (GO:0019222)

Part of: Regulation of lipid metabolism by PPARalpha

The set of genes regulated by PPAR-alpha is not fully known in humans, however many examples have been found in mice. Genes directly activated by PPAR-alpha contain peroxisome proliferator receptor elements (PPREs) in their promoters and include:
1) genes involved in fatty acid oxidation and ketogenesis (Acox1, Cyp4a, Acadm, Hmgcs2);
2) genes involved in fatty acid transport (Cd36, , Slc27a1, Fabp1, Cpt1a, Cpt2);
3) genes involved in producing fatty acids and very low density lipoproteins (Me1, Scd1);
4) genes encoding apolipoproteins (Apoa1, Apoa2, Apoa5);
5) genes involved in triglyceride clearance ( Angptl4);
6) genes involved in glycerol metabolism (Gpd1 in mouse);
7) genes involved in glucose metabolism (Pdk4);
8) genes involved in peroxisome proliferation (Pex11a);
9) genes involved in lipid storage (Plin, Adfp).
Many other genes are known to be regulated by PPAR-alpha but whether their regulation is direct or indirect remains to be found. These genes include: ACACA, FAS, SREBP1, FADS1, DGAT1, ABCA1, PLTP, ABCB4, UGT2B4, SULT2A1, Pnpla2, Acsl1, Slc27a4, many Acot genes, and others (reviewed in Rakhshandehroo et al. 2010).
Evidence (PubMed): 10529898, 18288277, 14999402, 11330046, 20936127

Steps (the source gives no order):

(1) Expression of ACOX1
The ACOX1 gene is transcribed to yield mRNA and the mRNA is translated to yield protein.
ACOX1 gene [nucleoplasm] -> ACOX1-1 [peroxisomal matrix]
Activators (+): PPARA:RXRA Coactivator complex [nucleoplasm]
Where:
  PPARA:RXRA Coactivator complex = complex of Activated PPARA:RXRA, TBL1X, TBL1XR1, Coactivators of PPARalpha
  Activated PPARA:RXRA = complex of PPARA:fatty acid (Activated PPARA), RXRA, Peroxisome Proliferator Receptor Element (PPRE)
  PPARA:fatty acid (Activated PPARA) = complex of Ligands of PPARA, PPARA
  Ligands of PPARA = any of ALA, AA, EPA, LINA, Palm
  ALA = alpha-linolenic acid
  AA = arachidonate
  EPA = all-cis-5,8,11,14,17-icosapentaenoate
  LINA = linoleic acid
  Palm = hexadecanoate
  Coactivators of PPARalpha = any of CREBBP, CARM1, MED1, NCOA1, NCOA2, NCOA6, HELZ2, SMARCD3, TGS1, CHD9, BIL
  BIL = bilirubin(2-)
Evidence (PubMed): 20110263, 19710929
Follows, from another pathway: Fatty acid ligands activate PPARA (in Regulation of lipid metabolism by PPARalpha)

(2) Expression of ANKRD1
The ANKRD1 gene is transcribed to yield mRNA and the mRNA is translated to yield protein.
ANKRD1 gene -> ANKRD1
Location: nucleoplasm
Activators (+): PPARA:RXRA Coactivator complex
Evidence (PubMed): 20110263
Follows, from another pathway: Fatty acid ligands activate PPARA (in Regulation of lipid metabolism by PPARalpha)

(3) Expression of FATP1 (SLC27A1)
The FATP1 (SLC27A1) gene is transcribed to yield mRNA and the mRNA is translated to yield protein.
SLC27A1 gene [nucleoplasm] -> SLC27A1 [plasma membrane]
Activators (+): PPARA:RXRA Coactivator complex [nucleoplasm]
Evidence (PubMed): 12118000
Follows, from another pathway: Fatty acid ligands activate PPARA (in Regulation of lipid metabolism by PPARalpha)

(4) Expression of Hydroxymethylglutaryl coenzyme A synthase (HMGCS1)
The HMGCS1 gene is transcribed to yield mRNA and the mRNA is translated to yield protein.
HMGCS1 gene [nucleoplasm] -> HMGCS1 [cytosol]
Activators (+): SREBP1A,1C,2:NF-Y:HMGCS1 gene [nucleoplasm] | PPARA:RXRA Coactivator complex [nucleoplasm]
Where:
  SREBP1A,1C,2:NF-Y:HMGCS1 gene = complex of HMGCS1 gene, NF-Y, SREBP1A,1C,2 dimer
  NF-Y = complex of NFYC, NFYA, NFYB
  SREBP1A,1C,2 dimer = complex of 2 SREBF1A,1C,2 cleaved by S2P
  SREBF1A,1C,2 cleaved by S2P = any of SREBF1-1(1-490), SREBF1-3, SREBF2(1-484)
Evidence (PubMed): 19088433, 12177166
Follows, from another pathway: Fatty acid ligands activate PPARA (in Regulation of lipid metabolism by PPARalpha); SREBP1A,1C,2 binds the HMGCS1 promoter (in Activation of gene expression by SREBF (SREBP))

(5) Expression of Farnesyldiphosphate Farnesyltransferase (FDFT1, Squalene Synthase)
The FDFT1 gene is transcribed to yield mRNA and the mRNA is translated to yield protein.
FDFT1 gene [nucleoplasm] -> FDFT1 [endoplasmic reticulum membrane]
Activators (+): SREBP1A,1C,2:NF-Y:SP1:FDFT1 gene [nucleoplasm] | PPARA:RXRA Coactivator complex [nucleoplasm]
Where:
  SREBP1A,1C,2:NF-Y:SP1:FDFT1 gene = complex of SP1, FDFT1 gene, NF-Y, SREBP1A,1C,2 dimer
Evidence (PubMed): 7685352
Follows, from another pathway: Fatty acid ligands activate PPARA (in Regulation of lipid metabolism by PPARalpha); SREBP1A,1C,2 binds the FDFT1 promoter (in Activation of gene expression by SREBF (SREBP))

(6) Expression of UGT1A9
The UGT1A9 gene is transcribed to yield mRNA and the mRNA is translated to yield protein.
UGT1A9 gene [nucleoplasm] -> UGT1A9 [endoplasmic reticulum membrane]
Activators (+): PPARA:RXRA Coactivator complex [nucleoplasm]
Evidence (PubMed): 12582161
Follows, from another pathway: Fatty acid ligands activate PPARA (in Regulation of lipid metabolism by PPARalpha)

(7) Expression of HMGCS2
The HMGCS2 gene is transcribed to yield mRNA and the mRNA is translated to yield protein.
HMGCS2 gene [nucleoplasm] -> HMGCS2 [mitochondrial matrix]
Activators (+): PPARA:RXRA Coactivator complex [nucleoplasm]
Evidence (PubMed): 19710929
Follows, from another pathway: Fatty acid ligands activate PPARA (in Regulation of lipid metabolism by PPARalpha)

(8) Expression of ME1
The ME1 gene is transcribed to yield mRNA and the mRNA is translated to yield protein.
ME1 gene [nucleoplasm] -> ME1 [cytosol]
Activators (+): PPARA:RXRA Coactivator complex [nucleoplasm]
Evidence (PubMed): 19710929
Follows, from another pathway: Fatty acid ligands activate PPARA (in Regulation of lipid metabolism by PPARalpha)
Leads on, in another pathway, to: ME1 tetramerizes (in Regulation of pyruvate metabolism); NEK1 phosphorylates ME1 (in Regulation of pyruvate metabolism)

(9) Expression of PLIN2
The Adipophilin (PLIN2) gene is transcribed to yield mRNA and the mRNA is translated to yield protein.
PLIN2 gene [nucleoplasm] -> PLIN2 [plasma membrane]
Activators (+): PPARA:RXRA Coactivator complex [nucleoplasm]
Evidence (PubMed): 19710929
Follows, from another pathway: Fatty acid ligands activate PPARA (in Regulation of lipid metabolism by PPARalpha)

(10) Expression of TIAM2
The TIAM2 gene is transcribed to yield mRNA and the mRNA is translated to yield protein.
TIAM2 gene [nucleoplasm] -> TIAM2 [cytosol]
Activators (+): PPARA:RXRA Coactivator complex [nucleoplasm]
Evidence (PubMed): 20110263
Follows, from another pathway: Fatty acid ligands activate PPARA (in Regulation of lipid metabolism by PPARalpha)

(11) Expression of FADS1
The FADS1 gene is transcribed to yield mRNA and the mRNA is translated to yield protein.
FADS1 gene [nucleoplasm] -> FADS1 [endoplasmic reticulum membrane]
Activators (+): PPARA:RXRA Coactivator complex [nucleoplasm]
Evidence (PubMed): 19710929
Follows, from another pathway: Fatty acid ligands activate PPARA (in Regulation of lipid metabolism by PPARalpha)

(12) Expression of SULT2A1
The SULT2A1 gene is transcribed to yield mRNA and the mRNA is translated to yield protein.
SULT2A1 gene [nucleoplasm] -> SULT2A1 [cytosol]
Activators (+): PPARA:RXRA Coactivator complex [nucleoplasm]
Evidence (PubMed): 15635043, 20110263
Follows, from another pathway: Fatty acid ligands activate PPARA (in Regulation of lipid metabolism by PPARalpha)

(13) Expression of ACSL1
The ACSL1 gene is transcribed to yield mRNA and the mRNA is translated to yield protein.
ACSL1 gene [nucleoplasm] -> ACSL1 [mitochondrial outer membrane]
Activators (+): PPARA:RXRA Coactivator complex [nucleoplasm]
Evidence (PubMed): 19710929
Follows, from another pathway: Fatty acid ligands activate PPARA (in Regulation of lipid metabolism by PPARalpha)

(14) Expression of FHL2
The FHL2 gene is transcribed to yield mRNA and the mRNA is translated to yield protein.
FHL2 gene -> FHL2
Location: nucleoplasm
Activators (+): PPARA:RXRA Coactivator complex
Evidence (PubMed): 20110263, 19710929
Follows, from another pathway: Fatty acid ligands activate PPARA (in Regulation of lipid metabolism by PPARalpha)

(15) Expression of 3-Hydroxy-3-methylglutaryl-coenzyme A Reductase (HMGCR)
The HMGCR gene is transcribed to yield mRNA and the mRNA is translated to yield protein.
HMGCR gene [nucleoplasm] -> HMGCR-1 [endoplasmic reticulum membrane]
Activators (+): SREBP1A,2:NF-Y:HMGCR gene [nucleoplasm] | PPARA:RXRA Coactivator complex [nucleoplasm]
Negative regulators: MTF1 dimer:12Zn2+:HMGCR gene [nucleoplasm]
Where:
  MTF1 dimer:12Zn2+:HMGCR gene = complex of HMGCR gene, MTF1 dimer:12Zn2+
  MTF1 dimer:12Zn2+ = complex of 2 MTF1:6Zn2+
  MTF1:6Zn2+ = complex of MTF1, 6 Zn2+
  SREBP1A,2:NF-Y:HMGCR gene = complex of HMGCR gene, NF-Y, SREBP1A,2 dimer
  SREBP1A,2 dimer = complex of 2 SREBF1A,2
  SREBF1A,2 = any of SREBF1-1(1-490), SREBF2(1-484)
Evidence (PubMed): 8647822
Follows, from another pathway: Fatty acid ligands activate PPARA (in Regulation of lipid metabolism by PPARalpha); SREBP1A,2 binds the HMGCR promoter (in Activation of gene expression by SREBF (SREBP))

(16) Expression of CD36 (platelet glycoprotein IV, FAT)
The Platelet glycoprotein IV gene (CD36, PAS IV, GPIV) is transcribed to yield mRNA and the mRNA is translated to yield proteind.
The PPARG:RXRA heterodimer bound to fatty acids activates transcription of the Platelet glycoprotein IV (CD36, PAS IV, GPIV) gene. In mouse the Pparg:Rxra heterodimer binds the promoter of the Platelet glycoprotein IV gene (Lefterova et al. 2008).
CD36 gene [nucleoplasm] -> 4xPalmC-CD36 [plasma membrane]
Activators (+): PPARG:Fatty Acid:RXRA:Mediator:Coactivator Complex [nucleoplasm] | PPARA:RXRA Coactivator complex [nucleoplasm]
Where:
  4xPalmC-CD36: with S-palmitoyl-L-cysteine at 3, S-palmitoyl-L-cysteine at 464, S-palmitoyl-L-cysteine at 466, S-palmitoyl-L-cysteine at 7
  PPARG:Fatty Acid:RXRA:Mediator:Coactivator Complex = complex of HELZ2, NCOA3, Mediator Complex (consensus), THRAP3, FAM120B, NCOA1, NCOA2, CREBBP, PPARGC1A, EP300, Activated PPARG:RXRA
  Mediator Complex (consensus) = complex of MED29, MED9, MED31, MED19, MED26, MED21, CDK19, MED16, CDK8, MED18, MED15, MED10, MED22, MED24, MED13, MED6, CCNC, MED25, MED11, MED20, MED30, MED28, MED23, MED13L, MED8, MED1, MED12, MED17, MED7, MED4, MED27, MED14
  Activated PPARG:RXRA = complex of PPARG:Fatty Acid Ligand, RXRA
  PPARG:Fatty Acid Ligand = complex of 2 Ligands of PPARG, PPARG
  Ligands of PPARG = any of 13S-HODE, 9S-HODE
Evidence (PubMed): 16380219
Follows, from another pathway: PPARG:RXRA heterodimer binds to fatty acid-like ligands (in Transcriptional regulation of white adipocyte differentiation); Fatty acid ligands activate PPARA (in Regulation of lipid metabolism by PPARalpha)

(17) Expression of GLIPR1
The GLIPR1 gene is transcribed to yield mRNA and the mRNA is translated to yield protein.
GLIPR1 gene [nucleoplasm] -> GLIPR1 [plasma membrane]
Activators (+): PPARA:RXRA Coactivator complex [nucleoplasm]
Evidence (PubMed): 20110263
Follows, from another pathway: Fatty acid ligands activate PPARA (in Regulation of lipid metabolism by PPARalpha)

(18) Expression of CYP4A11
The CYP4A11 gene is transcribed to yield mRNA and the mRNA is translated to yield protein.
CYP4A11 gene [nucleoplasm] -> CYP4A11 [endoplasmic reticulum membrane]
Activators (+): PPARA:RXRA Coactivator complex [nucleoplasm]
Evidence (PubMed): 12505311, 19710929
Follows, from another pathway: Fatty acid ligands activate PPARA (in Regulation of lipid metabolism by PPARalpha)

(19) Expression of CYP7A1
The CYP7A1 gene is transcribed to yield mRNA and the mRNA is translated to yield protein.
CYP7A1 gene [nucleoplasm] -> CYP7A1 [endoplasmic reticulum membrane]
Activators (+): PPARA:RXRA Coactivator complex [nucleoplasm]
Negative regulators: NCOA1,2:RXRA:NR1H4:DCA,CDCA,LCHA [nucleoplasm]
Where:
  NCOA1,2:RXRA:NR1H4:DCA,CDCA,LCHA = complex of NR1H4:DCA,CDCA,LCHA, NCOA1, RXRA, NCOA2
  NR1H4:DCA,CDCA,LCHA = complex of NR1H4, DCA,CDCA,LCHA
  DCA,CDCA,LCHA = any of DCA, CDCA, LCHA
  DCA = deoxycholate
  CDCA = chenodeoxycholate
  LCHA = lithocholate
Evidence (PubMed): 10777541
Follows, from another pathway: Fatty acid ligands activate PPARA (in Regulation of lipid metabolism by PPARalpha); FXR binds bile acids (in Recycling of bile acids and salts)

(20) Expression of ALAS1
The ALAS1 gene is transcribed to yield mRNA and the mRNA is translated in the cytosol to yield precursor protein. The ALAS1 precursor is imported into the mitochodrial matrix where it catalyzes the synthesis of 5-aminolevulinate from glycine and succinyl-CoA as part of heme biosynthesis.
ERR1 (ERRalpha) probably interacts with coactivator PG-1beta to activate ALAS1 (Shao et al. Shao et al. 2010).
ALAS1 gene [nucleoplasm] -> ALAS1 [mitochondrial matrix]
Activators (+): ALAS1 gene:NRF1:PPARGC1B [nucleoplasm] | PPARA:RXRA Coactivator complex [nucleoplasm] | ESRRA [nucleoplasm]
Where:
  ALAS1 gene:NRF1:PPARGC1B = complex of ALAS1 gene, PPARGC1B, NRF1
Evidence (PubMed): 18719978, 11267664
Follows, from another pathway: NRF1:PPARGC1B binds the ALAS1 promoter (in Transcriptional activation of mitochondrial biogenesis); Fatty acid ligands activate PPARA (in Regulation of lipid metabolism by PPARalpha)

(21) Expression of CYP1A1
The CYP1A1 gene is transcribed to yield mRNA and the mRNA is translated to yield protein (van der Meer et al. 2010, Rakhshandehroo et al. 2009). The aryl hydrocarbon receptor (AHR) is a ligand-activated transcription factor that controls the expression of a diverse set of genes. AHR acts as a sensor of polyaromatic chemicals, which upon activation, translocates to the nucleus and binds with the aryl hydrocarbon receptor nuclear translocator (ARNT) to transactivate target genes via binding to xenobiotic response elements (XREs) in their promoter regions. AHR targets genes of Phase I and Phase II metabolism, such as cytochrome P450 1A1 (CYP1A1) (Beischlag et al. 2008). AHR is regulated by the aryl hydrocarbon receptor repressor (AHRR, aka BHLHE77, KIAA1234) that inhibits both xenobiotic-induced and constitutively active AHR transcriptional activity in many species (Hahn et al. 2009, Haarmann-Stemmann & Abel 2006).
CYP1A1 gene [nucleoplasm] -> CYP1A1 [endoplasmic reticulum membrane]
Activators (+): AHR:TCDD:ARNT [nucleoplasm] | PPARA:RXRA Coactivator complex [nucleoplasm]
Negative regulators: AHRR:ARNT [nucleoplasm]
Where:
  AHR:TCDD:ARNT = complex of AHR:TCDD, ARNT, ARNT2
  AHR:TCDD = complex of TCDD, AHR
  TCDD = 2,3,7,8-tetrachlorodibenzodioxine
  ARNT, ARNT2 = any of ARNT, ARNT2
  AHRR:ARNT = complex of AHRR, ARNT, ARNT2
Evidence (PubMed): 20110263, 19710929, 18540824, 16972786, 18848529
Follows, from another pathway: Fatty acid ligands activate PPARA (in Regulation of lipid metabolism by PPARalpha)

(22) Expression of FABP1
The FABP1 gene is transcribed to yield mRNA and the mRNA is translated to yield protein.
FABP1 gene -> FABP1
Location: nucleoplasm
Activators (+): PPARA:RXRA Coactivator complex
Evidence (PubMed): 15130092, 19710929
Follows, from another pathway: Fatty acid ligands activate PPARA (in Regulation of lipid metabolism by PPARalpha)

(23) Expression of TRIB3
The TRIB3 gene is transcribed to yield mRNA and the mRNA is translated to yield protein.
TRIB3 gene -> TRIB3
Location: nucleoplasm
Activators (+): PPARA:RXRA Coactivator complex
Evidence (PubMed): 20110263
Follows, from another pathway: Fatty acid ligands activate PPARA (in Regulation of lipid metabolism by PPARalpha)

(24) Expression of AGT
The AGT gene is transcribed to yield mRNA and the mRNA is translated to yield protein.
AGT gene [nucleoplasm] -> AGT [extracellular region]
Activators (+): PPARA:RXRA Coactivator complex [nucleoplasm]
Evidence (PubMed): 15067378
Follows, from another pathway: Fatty acid ligands activate PPARA (in Regulation of lipid metabolism by PPARalpha)
Leads on, in another pathway, to: Renin Bound to Renin Receptor Hydrolyzes Angiotensinogen to Yield Angiotensin I (in Metabolism of Angiotensinogen to Angiotensins); Renin Hydrolyzes Angiotensinogen to Yield Angiotensin I (in Metabolism of Angiotensinogen to Angiotensins); Prorenin Bound to Renin Receptor Hydrolyzes Angiotensinogen to Yield Angiotensin I (in Metabolism of Angiotensinogen to Angiotensins)

(25) Expression of CPT2
The CPT2 gene is transcribed to yield mRNA and the mRNA is translated to yield protein.
CPT2 gene [nucleoplasm] -> CPT2 [mitochondrial inner membrane]
Activators (+): PPARA:RXRA Coactivator complex [nucleoplasm]
Evidence (PubMed): 19710929
Follows, from another pathway: Fatty acid ligands activate PPARA (in Regulation of lipid metabolism by PPARalpha)

(26) Expression of GRHL1
The GRHL1 gene is transcribed to yield mRNA and the mRNA is translated to yield protein.
GRHL1 gene -> GRHL1
Location: nucleoplasm
Activators (+): PPARA:RXRA Coactivator complex
Evidence (PubMed): 20110263, 19710929
Follows, from another pathway: Fatty acid ligands activate PPARA (in Regulation of lipid metabolism by PPARalpha)

(27) Expression of APOA2
The APOA2 gene is transcribed to yield mRNA and the mRNA is translated to yield protein.
APOA2 gene [nucleoplasm] -> APOA2(24-100) [extracellular region]
Activators (+): PPARA:RXRA Coactivator complex [nucleoplasm]
Evidence (PubMed): 19710929
Follows, from another pathway: Fatty acid ligands activate PPARA (in Regulation of lipid metabolism by PPARalpha)

(28) Expression of APOA1
The APOA1 gene is transcribed to yield mRNA and the mRNA is translated to yield protein.
APOA1 gene [nucleoplasm] -> APOA1(25-267) [extracellular region]
Activators (+): PPARA:RXRA Coactivator complex [nucleoplasm]
Evidence (PubMed): 9748239
Follows, from another pathway: Fatty acid ligands activate PPARA (in Regulation of lipid metabolism by PPARalpha)

(29) Expression of RGL1
The RGL1 gene is transcribed to yield mRNA and the mRNA is translated to yield protein.
RGL1 gene [nucleoplasm] -> RGL1 [cytosol]
Activators (+): PPARA:RXRA Coactivator complex [nucleoplasm]
Evidence (PubMed): 20110263
Follows, from another pathway: Fatty acid ligands activate PPARA (in Regulation of lipid metabolism by PPARalpha)

(30) Expression of Carnitine O-palmitoyltransferase 1 CPT1A
The CPT1A gene is transcribed to yield mRNA and the mRNA is translated to yield protein (Britton et al. 1995, Johnson et al. 2002, Rakhshanderoo et al. 2009). As inferred from mouse homologs, RORA binds RRE DNA elements in the promoter of CPT1A and recruits the coactivators PGC-1alpha (PPARGC1A) and p300 (EP300, a histone acetylase) to enhance transcription of CPT1A. Regulation by RORA imparts circadian expression on CPT1A (Arnardottir et al. 2014), which encodes Carnitine O-palmitoyltransferase 1, an enzyme required for uptake and beta oxidation of fatty acids by mitochondria. Ppara, Rxra, and Per2 regulate the transcription of CPT1A (Chavan et al. 2016), which is important for food anticipatory activity in mice.
CPT1A gene [nucleoplasm] -> CPT1A [mitochondrial outer membrane]
Activators (+): PPARA:RXRA Coactivator complex [nucleoplasm] | RORA:EP300:CPT1A gene [nucleoplasm]
Where:
  RORA:EP300:CPT1A gene = complex of RORA, CPT1A gene, EP300
Evidence (PubMed): 25197809, 12505311, 26838474, 7892212, 19710929
Follows, from another pathway: Fatty acid ligands activate PPARA (in Regulation of lipid metabolism by PPARalpha); RORA and EP300 bind the Carnitine O-palmitoyltransferase 1 (CPT1A) gene (in RORA,B,C and NR1D1 (REV-ERBA) regulate gene expression)

(31) Expression of TNFRSF21
The TNFRSF21 gene is transcribed to yield mRNA and the mRNA is translated to yield protein.
TNFRSF21 gene [nucleoplasm] -> TNFRSF21 [plasma membrane]
Activators (+): PPARA:RXRA Coactivator complex [nucleoplasm]
Evidence (PubMed): 20110263, 19710929
Follows, from another pathway: Fatty acid ligands activate PPARA (in Regulation of lipid metabolism by PPARalpha)

(32) Expression of ACADM
The ACADM gene is transcribed to yield mRNA and the mRNA is translated to yield protein.
ACADM gene [nucleoplasm] -> ACADM [mitochondrial matrix]
Activators (+): PPARA:RXRA Coactivator complex [nucleoplasm]
Evidence (PubMed): 19710929
Follows, from another pathway: Fatty acid ligands activate PPARA (in Regulation of lipid metabolism by PPARalpha)

(33) Expression of ABCB4
The ABCB4 gene is transcribed to yield mRNA and the mRNA is translated to yield protein.
ABCB4 gene [nucleoplasm] -> ABCB4 [plasma membrane]
Activators (+): PPARA:RXRA Coactivator complex [nucleoplasm]
Evidence (PubMed): 19710929
Follows, from another pathway: Fatty acid ligands activate PPARA (in Regulation of lipid metabolism by PPARalpha)

(34) Expression of G0S2
The G0S2 gene is transcribed to yield mRNA and the mRNA is translated to yield protein.
G0S2 gene [nucleoplasm] -> G0S2 [lipid droplet]
Activators (+): PPARA:RXRA Coactivator complex [nucleoplasm]
Evidence (PubMed): 20110263
Follows, from another pathway: Fatty acid ligands activate PPARA (in Regulation of lipid metabolism by PPARalpha)

(35) Expression of ABCA1
The ATP-binding cassette transporter A1 (ABCA1) gene is transcribed to yield mRNA and the mRNA is translated to yield protein.
ABCA1 gene [nucleoplasm] -> ABCA1 [plasma membrane]
Activators (+): PPARA:RXRA Coactivator complex [nucleoplasm]
Negative regulators: ABCA1gene:LXR:RXR:NCOR:GPS2:TBL1:HDAC3 [nucleoplasm] (active unit: HDAC3)
Where:
  ABCA1gene:LXR:RXR:NCOR:GPS2:TBL1:HDAC3 = complex of NCOR:GPS2:TBL1:HDAC3, ABCA1 gene, LXR:RXR
  NCOR:GPS2:TBL1:HDAC3 = complex of GPS2, TBL1, HDAC3, NCOR1, NCOR2
  TBL1 = any of TBL1X, TBL1XR1
  NCOR1, NCOR2 = any of NCOR1, NCOR2
  LXR:RXR = any of NR1H2:RXRA, NR1H3:RXRB, NR1H3:RXRA
  NR1H2:RXRA = complex of RXRA, NR1H2
  NR1H3:RXRB = complex of RXRB, NR1H3
  NR1H3:RXRA = complex of RXRA, NR1H3
Evidence (PubMed): 19710929
Follows, from another pathway: Fatty acid ligands activate PPARA (in Regulation of lipid metabolism by PPARalpha)

(36) Expression of APOA5
The APOA5 gene is transcribed to yield mRNA and the mRNA is translated to yield protein.
APOA5 gene [nucleoplasm] -> APOA5 [extracellular region]
Activators (+): PPARA:RXRA Coactivator complex [nucleoplasm]
Evidence (PubMed): 19710929
Follows, from another pathway: Fatty acid ligands activate PPARA (in Regulation of lipid metabolism by PPARalpha)

(37) Expression of ANGPTL4
The ANGPTL4 gene is transcribed to yield mRNA and the mRNA is translated to yield protein.
The PPARG:RXRA heterodimer bound to fatty acids activates transcription of the ANGPTL4 gene. The PPARG:RXRA heterodimer binds the promoter of the ANGPTL4 gene.
ANGPTL4 gene [nucleoplasm] -> ANGPTL4 [extracellular region]
Activators (+): PPARA:RXRA Coactivator complex [nucleoplasm] | PPARG:Fatty Acid:RXRA:Mediator:Coactivator Complex [nucleoplasm]
Evidence (PubMed): 19934321, 19710929
Follows, from another pathway: PPARG:RXRA heterodimer binds to fatty acid-like ligands (in Transcriptional regulation of white adipocyte differentiation); Fatty acid ligands activate PPARA (in Regulation of lipid metabolism by PPARalpha)

(38) Expression of PEX11A
The PEX11A gene is transcribed to yield mRNA and the mRNA is translated to yield protein.
PEX11A gene [nucleoplasm] -> PEX11A [peroxisomal membrane]
Activators (+): PPARA:RXRA Coactivator complex [nucleoplasm]
Evidence (PubMed): 19710929
Follows, from another pathway: Fatty acid ligands activate PPARA (in Regulation of lipid metabolism by PPARalpha)

(39) NPAS2 gene produces NPAS2
The NPAS2 gene is transcribed to yield mRNA and the mRNA is transcribed to yield NPAS2 protein (Zhou et al. 1997, Matsumura et al. 2013, also inferred from mouse homologs). Transcription of NPAS2 is enhanced by the RORA:coactivator complex and repressed by the NR1D1:corepressor complex (REV-ERBA:corepressor complex).
ROR-alpha (RORA) binds the promoter of the NPAS2 gene and enhances transcription (Matsumura et al. 2013, and inferred from mouse homologs). RORA binds ROR response elements (RRE, RORE) and recruits the coactivators PGC-1alpha (PPARGC1A) and p300 (EP300, a histone acetylase) (inferred from mouse homologs).
NPAS2 gene [nucleoplasm] -> NPAS2 [cytosol]
Activators (+): RORA:EP300:NPAS2 gene [nucleoplasm] | PPARA:RXRA Coactivator complex [nucleoplasm]
Negative regulators: NR1D1:heme:Corepressors:NPAS2 gene [nucleoplasm]
Where:
  RORA:EP300:NPAS2 gene = complex of NPAS2 gene, RORA, EP300
  NR1D1:heme:Corepressors:NPAS2 gene = complex of NPAS2 gene, NR1D1 (REV-ERBA):heme:Corepressor
  NR1D1 (REV-ERBA):heme:Corepressor = complex of NCOR1, NR1D1 (REV-ERBA):heme, HDAC3
  NR1D1 (REV-ERBA):heme = complex of NR1D1, ferriheme b
Evidence (PubMed): 24196956, 9012850
Follows, from another pathway: Fatty acid ligands activate PPARA (in Regulation of lipid metabolism by PPARalpha); RORA and EP300 bind NPAS2 gene (in Expression of BMAL (ARNTL), CLOCK, and NPAS2)

(40) Expression of PPARA
The PPARA gene is transcribed to yield mRNA and the mRNA is translated to yield protein. As inferred from mouse, BMAL1:CLOCK (ARNTL:CLOCK) heterodimers bind E-box elements in the second intron of the PPARA gene and activate transcription of PPARA.
PPARA gene -> PPARA
Location: nucleoplasm
Activators (+): p-S90-BMAL1:p-T451,T461-CLOCK:PPARA gene | PPARA:RXRA Coactivator complex
Where:
  p-S90-BMAL1:p-T451,T461-CLOCK:PPARA gene = complex of p-S90-BMAL1:p-T451,T461-CLOCK, PPARA gene
  p-S90-BMAL1:p-T451,T461-CLOCK = complex of p-S90-BMAL1, p-T451,T461-CLOCK
  p-S90-BMAL1: with O-phospho-L-serine at 90
  p-T451,T461-CLOCK: with O-phospho-L-threonine at 451, O-phospho-L-threonine at 461
Evidence (PubMed): 7981125, 19710929
Follows, from another pathway: Fatty acid ligands activate PPARA (in Regulation of lipid metabolism by PPARalpha); p-S90-BMAL1:p-T451,T461-CLOCK binds PPARA gene (in BMAL1:CLOCK,NPAS2 activates circadian expression)
Leads on, in another pathway, to: PPARA binds RXRA (in Regulation of lipid metabolism by PPARalpha)

(41) Expression of TXNRD1
The TXNRD1 gene is transcribed to yield mRNA and the mRNA is translated to yield protein.
TXNRD1 gene [nucleoplasm] -> TXNRD1 [cytosol]
Activators (+): PPARA:RXRA Coactivator complex [nucleoplasm]
Evidence (PubMed): 19710929
Follows, from another pathway: Fatty acid ligands activate PPARA (in Regulation of lipid metabolism by PPARalpha)

Members (117): ABCA1, ABCB4, ACADM, ACOX1, ACSL1, AGT, AHR, AHRR, ALAS1, ANGPTL4, ANKRD1, APOA1, APOA2, APOA5, ARNT, ARNT2, BMAL1, CARM1, CCNC, CD36, CDK19, CDK8, CHD9, CLOCK, CPT1A, CPT2, CREBBP, CYP1A1, CYP4A11, CYP7A1, EP300, ESRRA, FABP1, FADS1, FAM120B, FDFT1, FHL2, G0S2, GLIPR1, GPS2, GRHL1, HDAC3, HELZ2, HMGCR, HMGCS1, HMGCS2, ME1, MED1, MED10, MED11, MED12, MED13, MED13L, MED14, MED15, MED16, MED17, MED18, MED19, MED20, MED21, MED22, MED23, MED24, MED25, MED26, MED27, MED28, MED29, MED30, MED31, MED4, MED6, MED7, MED8, MED9, MTF1, NCOA1, NCOA2, NCOA3, NCOA6, NCOR1, NCOR2, NFYA, NFYB, NFYC, NPAS2, NR1D1, NR1H2, NR1H3, NR1H4, NRF1, PEX11A, PLIN2, PPARA, PPARG, PPARGC1A, PPARGC1B, RGL1, RORA, RXRA, RXRB, SLC27A1, SMARCD3, SP1, SREBF1, SREBF2, SULT2A1, TBL1X, TBL1XR1, TGS1, THRAP3, TIAM2, TNFRSF21, TRIB3, TXNRD1, UGT1A9